HNRNPA2B1: innate immunity interactions
Curated in InnateDB. Organism: Homo sapiens.

ADRB2 interacts with HNRNPA2B1 (physical association). coimmunoprecipitation, epithelial cell, embryonic kidney cell line, PMID 23798571; affinity chromatography technology, PMID 23798571
CSF2 interacts with HNRNPA2B1 (physical association; CSF2 rna). affinity chromatography technology, epithelial cell, cervical cancer cell line, PMID 12565831
EED interacts with HNRNPA2B1 (physical association). anti bait coimmunoprecipitation, epithelial cell, prostate gland, PMID 24457600; affinity chromatography technology, PMID 24457600
HNRNPA2B1 interacts with PPIA (physical association). coimmunoprecipitation, epithelial cell, cervical cancer cell line, PMID 17991743
HNRNPA2B1 interacts with YWHAE (physical association). anti tag coimmunoprecipitation, epithelial cell, embryonic kidney cell line, PMID 20462248; affinity chromatography technology, PMID 20462248
HNRNPA2B1 physically interacts with CTNNB1 (physical interaction). coimmunoprecipitation, epithelial cell, colorectal adenocarcinoma cell line, PMID 16230076
ISG15 interacts with HNRNPA2B1 (physical association). affinity chromatography technology, PMID 16009940; unspecified method, epithelial cell, cervical cancer cell line, PMID 16009940